Pathway: CTP biosynthesis via de novo pathway
Organism: Clostridioides difficile (strain 630) (Peptoclostridium difficile)

Class: Pyrimidine metabolism

Sub-pathway: UDP from UMP (UMPK route)
Step 1 of 1: Uridylate kinase, gene pyrH (CD630_21380), UniProt Q185S7, EC 2.7.4.22
  UMP + ATP = UDP + ADP [RHEA:24400]
  Regulation: Allosterically activated by GTP. Inhibited by UTP.
  Location: Cytoplasm
  Evidence for the pathway: by sequence model
